MNXR203948: reaction in the MetaNetX namespace

Reaction: pentanoyl-CoA + propanoyl-CoA + H(+) + acetate = 2 3-hydroxyisovaleryl-CoA
Mass and charge balanced.
Compounds:
- pentanoyl-CoA (MNXM1104372; chebi:57389), C26H40N7O17P3S, charge -4, SMILES CCCCC(=O)SCCNC(=O)CCNC(=O)[C@H](O)C(C)(C)COP(=O)([O-])OP(=O)([O-])OC[C@H]1O[C@@H](N2C=NC3=C2N=CN=C3N)[C@H](O)[C@@H]1OP(=O)([O-])[O-]
- propanoyl-CoA (MNXM1364266; chebi:57392), C24H36N7O17P3S, charge -4, SMILES CCC(=O)SCCNC(=O)CCNC(=O)[C@H](O)C(C)(C)COP(=O)([O-])OP(=O)([O-])OC[C@H]1O[C@@H](N2C=NC3=C2N=CN=C3N)[C@H](O)[C@@H]1OP(=O)([O-])[O-]
- H(+) (MNXM1; mnx:PROTON), H, charge 1, SMILES [H+]
- acetate (MNXM26; chebi:30089), C2H3O2, charge -1, SMILES CC(=O)[O-]
- 3-hydroxyisovaleryl-CoA (MNXM1104561; chebi:62555), C26H40N7O18P3S, charge -4, SMILES CC(C)(O)CC(=O)SCCNC(=O)CCNC(=O)[C@H](O)C(C)(C)COP(=O)([O-])OP(=O)([O-])OC[C@H]1O[C@@H](N2C=NC3=C2N=CN=C3N)[C@H](O)[C@@H]1OP(=O)([O-])[O-]

The same reaction in each source database:
- VMH 3HISOVALCOAC: 2 3-Hydroxyisovaleryl-CoA => h + Acetate + Propanoyl-CoA + Pentanoyl Coenzyme A
